Aralia rhizome (JP18)
KEGG drug D06909
Also called: Dokkatsu

[Properties]
Source: Aralia cordata
Component: Essential oil, Triterpenoid, Osthol, Angelol, Grandifloric acid, Angelicone, Angelical, Angelic acid

[Efficacy]
Analgesic, Anti-inflammatory, Antispasmodic, Sedative, Sweating

[Classification]
Therapeutic category of drugs in Japan > 5  Crude drugs and Chinese medicine formulations > 51  Crude drugs > 510  Crude drugs > 5100  Crude drugs
Risk category of Japanese OTC drugs > Second-class OTC drugs > Crude drugs > Araliae cardatae rhizoma
Risk category of Japanese OTC drugs > Third-class OTC drugs > Crude drugs > Araliae cardatae rhizoma
Traditional Chinese Medicine in Japan > Crude drugs > Drugs for dampness > Antirheumatic drugs
Crude drugs > Dicot plants: asterids > Araliaceae (ginseng family)
Drugs listed in the Japanese Pharmacopoeia > Crude drugs

[Comment]
Araliaceae (ginseng family) Aralia cordata rhizome
Therapeutic category: 5100
Product: D06909<JP>

[Cross-references]
PubChem: 51091251
